# toluene monooxygenase system protein D
KEGG ortholog K15763
Symbol: tmoD, tbuV, touD
EC: 1.14.13.236, 1.14.13.-

Reactions catalysed
Benzyl alcohol + 2 Oxidized ferredoxin + H2O <=> Toluene + Oxygen + 2 Reduced ferredoxin + 2 H+ (R02550)
Toluene + Oxygen + NADPH + H+ <=> 3-Cresol + NADP+ + H2O (R03562)
Toluene + NADH + H+ + Oxygen <=> 4-Cresol + NAD+ + H2O (R05666)

Pathways
Toluene degradation (map00623)
Metabolic pathways (map01100)
Microbial metabolism in diverse environments (map01120)
Degradation of aromatic compounds (map01220)

Modules
Toluene degradation, toluene => benzoate (M00538)

Functional classification
Enzymes > 1. Oxidoreductases > 1.14  Acting on paired donors, with incorporation or reduction of molecular oxygen > 1.14.13  With NADH or NADPH as one donor, and incorporation of one atom of oxygen into the other donor > 1.14.13.236  toluene 4-monooxygenase

References
Yen KM et al. Cloning and characterization of a Pseudomonas mendocina KR1 gene cluster encoding toluene-4-monooxygenase. J Bacteriol 173:5315-27 (1991) PMID:1885512
Yen KM and Karl MR. Identification of a new gene, tmoF, in the Pseudomonas mendocina KR1 gene cluster encoding toluene-4-monooxygenase. J Bacteriol 174:7253-61 (1992) PMID:1429451
